Pyridoxine 5'-phosphate biosynthesis in Xanthobacter versatilis

Class: Cofactor biosynthesis

Sub-pathway: pyridoxine 5'-phosphate from D-erythrose 4-phosphate
Step 4 of 5: 4-hydroxythreonine-4-phosphate dehydrogenase, gene pdxA (Xaut_2834), UniProt A7IJ81, EC 1.1.1.262
  4-(phosphooxy)-L-threonine + NAD(+) = 3-amino-2-oxopropyl phosphate + CO2 + NADH [RHEA:32275]
  Cofactors: Zn(2+), Mg(2+), Co(2+)
  Location: Cytoplasm
  Function: Catalyzes the NAD(P)-dependent oxidation of 4-(phosphooxy)-L-threonine (HTP) into 2-amino-3-oxo-4-(phosphooxy)butyric acid which spontaneously decarboxylates to form 3-amino-2-oxopropyl phosphate (AHAP).
  Evidence for the pathway: by sequence model
Step 5 of 5: Pyridoxine 5'-phosphate synthase, gene pdxJ (Xaut_3878), UniProt A7IM59, EC 2.6.99.2
  3-amino-2-oxopropyl phosphate + 1-deoxy-D-xylulose 5-phosphate = pyridoxine 5'-phosphate + phosphate + 2 H2O + H(+) [RHEA:15265]
  Location: Cytoplasm
  Evidence for the pathway: by sequence model
